Phytochrome signaling pathway to turn on photomorphogenesis
Arabidopsis thaliana pathway, WikiPathways WP3662
Classified as: photosignal transduction pathway

The pathways activated by phytochromes in Arbabidopsis thaliana de-repress transcription regulators important for photomorphogenesis induction by inhibiting COP1, DET1, and CSN directly and indirectly through HMR. The inhibition represses function of Cul4 ubiquitin ligases. However, HMR is also involved in degradation Phytochrome A in the same pathway. Phytochromes further degrade PIFs in another pathway through HMR activation to inhibit repression of photomorphogenesis. Interaction of both pathways has been proposed through inhibition of HFR1 by COP1/DET1 to increase protein stability of PIFs. This pathway is based on figure 3 from Chen et al.

Interactions:
- (PHYA, PHYB, PHYC, PHYE, PHYD) inhibits (CSN (FUS6), COP1, COP10 (FUS9), SPA (SPA1), DET1, DDB1 (DDB1A), CUL4) (promoted by HMR (PTAC12))
- (PHYA, PHYB, PHYC, PHYE, PHYD) inhibits (PIF1 (PIL5), PIF3, PIF4, PIF5 (PIL6), PIF6 (PIL2), PIF7) (promoted by HMR (PTAC12))
- (CSN (FUS6), COP1, COP10 (FUS9), SPA (SPA1), DET1, DDB1 (DDB1A), CUL4) inhibits (PHYA, PHYB, PHYC, PHYE, PHYD)
- (CSN (FUS6), COP1, COP10 (FUS9), SPA (SPA1), DET1, DDB1 (DDB1A), CUL4) leads to (PIF1 (PIL5), PIF3, PIF4, PIF5 (PIL6), PIF6 (PIL2), PIF7) (dashed line)
- (CSN (FUS6), COP1, COP10 (FUS9), SPA (SPA1), DET1, DDB1 (DDB1A), CUL4) inhibits (LAF1, HY5)
- (CSN (FUS6), COP1, COP10 (FUS9), SPA (SPA1), DET1, DDB1 (DDB1A), CUL4) inhibits HFR1
- (PIF1 (PIL5), PIF3, PIF4, PIF5 (PIL6), PIF6 (PIL2), PIF7) inhibits [Photomorphogenesis]
- (LAF1, HY5) inhibits [Photomorphogenesis]
- HFR1 inhibits (PIF1 (PIL5), PIF3, PIF4, PIF5 (PIL6), PIF6 (PIL2), PIF7)
- HFR1 inhibits [Photomorphogenesis]

Genes and proteins (22): LAF1, HY5, FUS6, PIL5, COP1, FUS9, HFR1, PHYA, SPA1, DET1, DDB1A, CUL4, PTAC12, PHYB, PHYC, PHYE, PHYD, PIF3, PIF4, PIL6, PIL2, PIF7

Linked pathways: Photomorphogenesis
Diagram labels: Stability?; Function
Notes on components:
- CSN (FUS6): CSN Not Specified
- PIF1 (PIL5): PIF Not Specified
- SPA (SPA1): SPA Not Specified
- DDB1 (DDB1A): DDB1 Not Specified
- PIF3: PIF Not Specified
- PIF4: PIF Not Specified
- PIF5 (PIL6): PIF Not Specified
- PIF6 (PIL2): PIF Not Specified
- PIF7: PIF Not Specified
References:
- Chen M et al. (2011) Phytochrome signaling mechanisms and the control of plant development. Trends Cell Biol. PMID 21852137